Reaction: 1-Chlorohexane (MNXM165477) + H2O (WATER) = hexan-1-ol (MNXM18358) + H(+) (MNXM1) + chloride (MNXM735978)
Mass and charge balanced.
Compounds:
- 1-Chlorohexane (MNXM165477; sabiorkM:20780), C6H13Cl, charge 0, SMILES CCCCCCCl
- H2O (WATER; mnx:WATER), H2O, charge 0, SMILES [H]O[H]
- hexan-1-ol (MNXM18358; chebi:87393), C6H14O, charge 0, SMILES CCCCCCO
- H(+) (MNXM1; mnx:PROTON), H, charge 1, SMILES [H+]
- chloride (MNXM735978; chebi:17996), Cl, charge -1, SMILES [Cl-]

The same reaction in each source database:
- SABIO-RK: H2O + 1-Chlorohexane = Cl- + 1-Hexanol

Names: haloalkane dehalogenase
EC numbers: 3.8.1.5 (haloalkane dehalogenase)
Source identifiers: SABIO-RK 6851
MetaNetX MNXR132995
